MNXR107652: 3-hydroxyanthranilate:oxygen oxidoreductase

Reaction: 3-hydroxyanthranilate + O2 = 6-imino-5-oxocyclohexa-1,3-dienecarboxylate + H2O2
Mass and charge balanced.
Compounds:
- 3-hydroxyanthranilate (MNXM1108156; chebi:36559), C7H6NO3, charge -1, SMILES NC1=C(C(=O)[O-])C=CC=C1O
- O2 (MNXM735438; chebi:15379), O2, charge 0, SMILES O=O
- 6-imino-5-oxocyclohexa-1,3-dienecarboxylate (MNXM4416; chebi:57583), C7H4NO3, charge -1, SMILES N=C1C(=O)C=CC=C1C(=O)[O-]
- H2O2 (MNXM732620; chebi:16240), H2O2, charge 0, SMILES [H]OO[H]
EC numbers: 1.10.3.5 (3-hydroxyanthranilate oxidase)

The same reaction in each source database:
- KEGG R02666 (3-hydroxyanthranilate:oxygen oxidoreductase): 3-Hydroxyanthranilate + Oxygen <=> 6-Imino-5-oxocyclohexa-1,3-dienecarboxylate + Hydrogen peroxide
- MetaCyc 3-HYDROXYANTHRANILATE-OXIDASE-RXN: dioxygen + 3-hydroxyanthranilate => hydrogen peroxide + 6-imino-5-oxocyclohexa-1,3-dienecarboxylate
- Rhea 17245: 3-hydroxyanthranilate + O2 = 6-imino-5-oxocyclohexa-1,3-dienecarboxylate + H2O2
- ModelSEED rxn01928 (3-Hydroxyanthranilate:oxygen oxidoreductase; 3-hydroxyanthranilate oxidase; 3-hydroxyanthranilate:oxygen oxidoreductase; 3-hydroxyanthranilic acid oxidase; R02666): O2 + 3-Hydroxyanthranilate = H2O2 + 6-Imino-5-oxocyclohexa-1,3-dienecarboxylate
